RHEA:32379: limonene-1,2-diol dehydrogenase

Enzyme classification: EC 1.1.1.297, limonene-1,2-diol dehydrogenase
Equation: (1R,2R,4S)-limonene-1,2-diol + NAD(+) = (1R,4S)-1-hydroxylimonen-2-one + NADH + H(+)
Left side:
- (1R,2R,4S)-limonene-1,2-diol: CHEBI:50244; formula C10H18O2, charge 0; SMILES C=C(C)[C@H]1CC[C@@](C)(O)[C@H](O)C1
- NAD(+) [NAD(1−)]: CHEBI:57540; formula C21H26N7O14P2, charge -1; SMILES NC(=O)c1ccc[n+]([C@@H]2O[C@H](COP(=O)([O-])OP(=O)([O-])OC[C@H]3O[C@@H](n4cnc5c(N)ncnc54)[C@H](O)[C@@H]3O)[C@@H](O)[C@H]2O)c1
Right side:
- (1R,4S)-1-hydroxylimonen-2-one: CHEBI:50245; formula C10H16O2, charge 0; SMILES C=C(C)[C@H]1CC[C@@](C)(O)C(=O)C1
- NADH [NADH(2−)]: CHEBI:57945; formula C21H27N7O14P2, charge -2; SMILES NC(=O)C1=CN([C@@H]2O[C@H](COP(=O)([O-])OP(=O)([O-])OC[C@H]3O[C@@H](n4cnc5c(N)ncnc54)[C@H](O)[C@@H]3O)[C@@H](O)[C@H]2O)C=CC1
- H(+) [hydron]: CHEBI:15378; formula H, charge 1; SMILES [H+]
Reaction SMILES (left to right): C=C(C)[C@H]1CC[C@@](C)(O)[C@H](O)C1.NC(=O)C1=CC=C[N+]([C@@H]2O[C@H](COP(=O)([O-])OP(=O)([O-])OC[C@H]3O[C@@H](N4C=NC5=C4N=CN=C5N)[C@H](O)[C@@H]3O)[C@@H](O)[C@H]2O)=C1>>C=C(C)[C@H]1CC[C@@](C)(O)C(=O)C1.NC(=O)C1=CN([C@@H]2O[C@H](COP(=O)([O-])OP(=O)([O-])OC[C@H]3O[C@@H](N4C=NC5=C4N=CN=C5N)[C@H](O)[C@@H]3O)[C@@H](O)[C@H]2O)C=CC1.[H+]
Status: approved, chemically balanced.
Cross-references: KEGG R09388; MetaCyc RXN-9948
Specific form of: limonene-1,2-diol + NAD(+) = 1-hydroxylimonen-2-one + NADH + H(+) (RHEA:32375)

Literature: PMID:10224006
